Text mining of the figure suggests these Homo sapiens genes: IL1A, IL1R1, MYD88, CXCL8

Caption: Mucus plugging causes hypoxic epithelial necrosis that triggers sterile inflammation in mucoobstructive lung disease. Mucus plugging produces regional hypoxia and necrosis of a subset of epithelial cells lining the airway surfaces. Dying epithelial cells release the alarmin IL-1α into the airway lumen. Binding of IL-1α to IL-1 receptors (IL-1Rs) on neighboring cells results in activation of the IL-1R/MyD88 signaling pathway, inducing neutrophilic airway inflammation in the absence of bacterial infection. Image courtesy of Joshua Bird. MyD88 = myeloid differentiation primary response 88; NF-κB = nuclear factor-κB; pO2 = partial pressure of oxygen.
Paper: Emerging Concepts and Therapies for Mucoobstructive Lung Disease. Marcus A. Mall, et al. Ann Am Thorac Soc. 2018 Nov;15(Suppl 3):S216-S226. PMC6322026, F1
Pathway figure: Mucus plugging causes hypoxic epithelial necrosis that triggers sterile inflammation in mucoobstructive lung disease
